The ATP-binding Cassette (ABC) Superfamily (TC 3.A.1) (part 11 of 20)
============================================================

Transporter Classification Database family. Class 3: Primary Active Transporters; subclass 3.A: P-P-bond-hydrolysis-driven transporters. Superfamily: AAA-ATPase Superfamily. 1075 transport systems.

3.A.1.105.16  Putative ABC export system (MDR?), RbbA/YhhJ/YhiI (All three genes are in a single operon; this system may comprise a single ABC exporter with MFP; substrate unknown (Moussatova et al. 2008 and unpublished observations).
Example: RbbA/YhhJ/YhiI of E. coli RbbA (C-M; 911 aas; C8TJS4) YhhJ (M; 374 aas; P0AGH1) YhiI (MFP; 355 aas; P37626) [Bacteria, Proteobacteria]
Proteins: C8TJS4 - Fused ribosome-associated ATPase RbbA: ATP-binding protein/ATP-binding protein/predicted membrane protein - Escherichia coli O26:H11 (strain 11368 / EHEC) - 6 TMS; yhhJ (P0AGH1) - Inner membrane transport permease YhhJ - Escherichia coli (strain K12) - 6 TMS - Cell inner membrane / Multi-pass membrane protein; yhiI (P37626) - Uncharacterized protein YhiI - Escherichia coli (strain K12) - 1 TMS

3.A.1.105.17  The putative polyketide drug exporter, YadGH. May also transport phospholipids, participating in phospholipid trafficking together with the Mla complex. It interacts with MlaABCDEF (TC# 3.A.1.27.3) to preserve outer membrane asymmetry (Malinverni and Silhavy 2009; Babu et al. 2018).
Example: YadGH of E. coli YadG (C; 308 aas) YadH (M, 256 aas) [Bacteria, Proteobacteria]
Substrates: phospholipid, polyketide
Proteins: yadH (P0AFN6) - Inner membrane transport permease YadH - Escherichia coli (strain K12) - 6 TMS - Cell inner membrane / Multi-pass membrane protein; yadG (P36879) - Uncharacterized ABC transporter ATP-binding protein YadG - Escherichia coli (strain K12)

3.A.1.105.18  S2P-M50 protein with C-terminal ABC ATPase domain
Example: Bacteria Actinobacteria M50 peptidase of Catenulispora acidiphila (C7QI22)

3.A.1.105.19  Poorly characterized ABC exporter involved in bacterial competitiveness and bioflim morphology, YfiLMN (Stubbendieck and Straight 2017).
Example: YfiLMN of Bacillus subtilis YfiL (C) 311 aas, 0 TMSs YfiM (M) 296 aas, 6 TMSs YfiN (N) 385 aas, 6 TMSs [Bacteria, Firmicutes]
Proteins: lnrL (P94440) - Linearmycin resistance ATP-binding protein LnrL - Bacillus subtilis (strain 168) - 1 TMS; lnrM (P94441) - Linearmycin resistance permease protein LnrM - Bacillus subtilis (strain 168) - 6 TMS; lnrN (P94442) - Linearmycin resistance permease protein LnrN - Bacillus subtilis (strain 168) - 6 TMS - Cell membrane / Multi-pass membrane protein

3.A.1.105.20  Putative 5 component ABC exporter with two membrane constituents, two cytoplasmic ATPases, and one membrane fusion protein (truncated at the N-terminus, probably because of an incorrect initiation codon assignment).
Example: 5-component ABC exporter of Bdellovibrio bacteriovorus Q6MLX4 (M) Q6MLX5 (M) Q6MLX6 (C) Q6MLX7 (C) Q6MLX8 (MFP) [Bacteria, Proteobacteria]
Proteins: BD_RS08545 (Q6MLX4) - ABC-type multidrug transporter permease protein - Bdellovibrio bacteriovorus (strain ATCC 15356 / DSM 50701 / NCIB 9529 / HD100) - 6 TMS; BD_RS08540 (Q6MLX5) - ABC-type multidrug transporter permease protein - Bdellovibrio bacteriovorus (strain ATCC 15356 / DSM 50701 / NCIB 9529 / HD100) - 6 TMS; BD_RS08535 (Q6MLX6) - ABC transporter multidrug ATP-binding protein - Bdellovibrio bacteriovorus (strain ATCC 15356 / DSM 50701 / NCIB 9529 / HD100) - 1 TMS; BD_RS08530 (Q6MLX7) - ABC-type multidrug transport system, ATPase component - Bdellovibrio bacteriovorus (strain ATCC 15356 / DSM 50701 / NCIB 9529 / HD100); Q6MLX8 - Uncharacterized protein - Bdellovibrio bacteriovorus (strain ATCC 15356 / DSM 50701 / NCIB 9529 / HD100)

3.A.1.105.21  Uncharacterized ABC transporter with two components, a transmembrane protein with 6 TMSs and an ATPase. The substrate in unknown.
Example: ABC system of Candidatus Saccharibacteria bacterium [Bacteria, Candidatus Saccharibacteria]
Proteins: AKM80417 - AKM80417.1 ABC transporter permease - Candidatus Saccharibacteria bacterium GW2011_GWC2_44_17 - 6 TMS; AKM80418 - AKM80418.1 daunorubicin resistance ABC transporter ATPase, antibiotic transport system ATP-binding protein - Candidatus Saccharibacteria bacterium GW2011_GWC2_44_17

3.A.1.105.22  Uncharacterized protein pair of a presumed ABC transporter. One is of 280 aas and 7 putative TMSs; the other is of 275 aas and 6 putative TMSs. The genes encoding these two proteins map adjacent to each other. The ATPase has not been identified.
Example: UP of Candidatus Eisenbacteria bacterium RBG_16_71_46 (subsurface metagenome) [Bacteria, Candidatus Eisenbacteria]
Proteins: OGF17285 - OGF17285.1 hypothetical protein A2W00_14110 - Candidatus Eisenbacteria bacterium RBG_16_71_46 - 7 TMS; OGF17286 - OGF17286.1 hypothetical protein A2W00_14115 - Candidatus Eisenbacteria bacterium RBG_16_71_46 - 6 TMS

3.A.1.105.23  Putative ABC exporter with two consitutents, M is of 256 aas and 6 TMSs; C is of 317 aas. The genes encoding these two proteins are adjacent to each other.
Example: ABC exporter of Armatimonadetes bacterium (groundwater metagenome) [Bacteria, Armatimonadetes]
Proteins: PIU92340 - PIU92340.1 ABC transporter permease - Armatimonadetes bacterium CG06_land_8_20_14_3_00_66_21 - 6 TMS; PIU92339 - PIU92339.1 ABC transporter ATP-binding protein - Armatimonadetes bacterium CG06_land_8_20_14_3_00_66_21

3.A.1.105.24  Putative ABC exporter with two membrane constituents encoded by adjacent genes. The ATPase does not map adjacent to these genes and has not been identified.
Example: Putative ABC exporter of Methanomassiliicoccus sp. [Archaea, Euryarchaeota]
Proteins: TFG54900 - TFG54900.1 ABC transporter permease - Methanomassiliicoccus sp. - 6 TMS; TFG54901 - TFG54901.1 ABC transporter permease - Methanomassiliicoccus sp. - 6 TMS

3.A.1.105.25  ATP-binding cassette transporter subfamily Gof 687 aas and 7 TMSs in a 1 + 6 TMS arrangement. 13 ABCG genes were identified in N. lugens, and expression levels of these ABCG transporter genes after treatment with thiamethoxam, abamectin, and cyantraniliprole has been examined. Some increase in amounts while others do not (Yang et al. 2019).
Example: ABCG of Nilaparvata lugens (Brown plant leafhopper) [Eukaryota, Metazoa]
Substrates: thiamethoxam, abamectin, insecticide
Protein: AJT60316.1 - ATP-binding cassette transporter subfamily G - Nilaparvata lugens - 7 TMS

3.A.1.105.26  Putative ABC transporter with two membrane proteins, both with 6 TMSs, one with them in a 2 + 2 + 2 TMS arrangement, the other in a 2 + 3 + 1 TMS arrangement. The two genes encoding these proteins are next to each other on the chromosome. The ATPase is fused to the first of these two membrane protein domains (acc # C7QI22). These two genes, presumable encoding an ABC exporter, are adjacent to lantibiotic biosynthesis genes. Therefore their function may be to export a lantibiotic. The N-terminal hydrophilic domain of C7QI22 is an S2P-M50-like peptidase (TC# 9.B.149) that may process the pro-lantibiotic during export.
Example: ABC membrane transport proteins of Catenulispora acidiphila [Bacteria, Actinobacteria]
Proteins: C7QI22 - ABC transporter related - Catenulispora acidiphila (strain DSM 44928 / NRRL B-24433 / NBRC 102108 / JCM 14897) - 6 TMS; C7QI21 - Transport permease protein - Catenulispora acidiphila (strain DSM 44928 / NRRL B-24433 / NBRC 102108 / JCM 14897) - 6 TMS

3.A.1.105.27  Putative ABC exporter with two protein components, the first, a large protein with an N-terminal membrane domain with 6 TMSs in a 2 + 2 + 2 TMS arrangement, and a C-terminal ABC-type ATPase domain. The second protein is a smaller protein with only a membrane domain with 6 TMSs in a 2 + 3 + 1 TMS arrangement. The two genes encoding these proteins are adjacent to each other, and are adjacent to a lantibiotic dehydrophenase gene. They may therefore export the newly synthesized lantibiotic.
Example: 3.A.1.106: The Lipid Exporter (LipidE) Family [Bacteria, Actinobacteria, ABC exporter of Catenulispora acidiphila]
Proteins: C7QBX7 - ABC transporter related - Catenulispora acidiphila (strain DSM 44928 / NRRL B-24433 / NBRC 102108 / JCM 14897) - 6 TMS; C7QBX8 - Transport permease protein - Catenulispora acidiphila (strain DSM 44928 / NRRL B-24433 / NBRC 102108 / JCM 14897) - 6 TMS

3.A.1.105.28  ABC-like transporter with 4 components, two integrals membrane ABC proteins (O26020 and O26021, 376 and 365 aas, respectively) , an MFP protein (OP94851; 329 aas) and a TolC-like protein (O026022; 510 aas). This system appears to play a role in flagellar stability and bacterial motility (Gibson et al. 2022).
Example: 3.A.1.106: The Lipid Exporter (LipidE) Family [4 component ABC-like transporter]
Proteins: O26020 - Conserved hypothetical integral membrane protein - Helicobacter pylori (strain ATCC 700392 / 26695) (Campylobacter pylori) - 7 TMS; O26021 - Conserved hypothetical integral membrane protein - Helicobacter pylori (strain ATCC 700392 / 26695) (Campylobacter pylori) - 6 TMS; HP_1488 (P94851) - 36 kDa antigen - Helicobacter pylori (strain ATCC 700392 / 26695) (Campylobacter pylori) - 1 TMS - Membrane / Single-pass membrane protein; O26022 - Lipase-like protein - Helicobacter pylori (strain ATCC 700392 / 26695) (Campylobacter pylori) - 2 TMS

Subfamily 3.A.1.106: The Lipid Exporter (LipidE) Family

3.A.1.106.1  Phospholipid, LPS, lipid A and drug exporter (flippase) (Eckford and Sharom, 2010). MsbA (essential for export to the outer membrane). MsbA also confers drug resistance to azidopine, daunomycin, vinblastine, Hoechst 33342 and ethidium (Reuter et al., 2003). Four x-ray structures, trapped in different conformations, two with and two without nucleotide, have been solved (Ward et al., 2007). They suggest an alternating accessibility mode of transport with major conformational changes.
Example: MsbA (M-C) of E. coli [Gram-negative bacteria]
Substrates: phospholipid, lipid As, lipopolysaccharide, drug
Protein: msbA (P60752) - ATP-dependent lipid A-core flippase - Escherichia coli (strain K12) - 5 TMS - Cell inner membrane / Multi-pass membrane protein
Structures: 3B5W, 3b5y, 6UZ2, 6UZL
PMIDs: 8094880, 8905232, 9278503, 16738553, 9575204, 12119303, 8809774, 11278265, 15919996, 11546864, 17185584
Pfam: PF00664, PF00005

3.A.1.106.2  The homodimeric Sav1866 multidrug exporter (transports doxorubicin, verapamil, ethidium, tetraphenylphosphonium, vinblastine and the fluorescent dye, Hoechst 33342; 3-D structure known at 3 Å resolution; Dawson and Locher, 2006; Velamakanni et al., 2008)
Example: Sav1866 of Staphylococcus aureus (M-C) 2HYDA/2HYDB (578 aas) [Gram-positive Bacteria]
Substrates: tetraphenylphosphonium, verapamil, 2'-(4-ethoxyphenyl)-5-(4-methylpiperazin-1-yl)-2,5'-bibenzimidazole, vincaleukoblastine, doxorubicin, ethidium
Protein: SAOUHSC_02003 (Q2G2M9) - Putative multidrug export ATP-binding/permease protein SAOUHSC_02003 - Staphylococcus aureus (strain NCTC 8325 / PS 47) - 5 TMS - Cell membrane / Multi-pass membrane protein
Structures: 2hyd
Pfam: PF00664, PF00005

3.A.1.106.3  The dimeric multidrug resistance exporter, ABC1/2 (exports the peptide antimicrobrials, nisin and polymyxin; (Margolles et al., 2006) (both ABC1 and ABC2 also show striking similarity to family 3.A.1.117).Gram-positive Bacteria ABC1/2 of Brevibacterium longum: ABC-1 (M-C) (ZP_00121338) ABC-2 (M-C) (ZP_00121339)
Substrates: polymyxin, alphaprodine
Proteins: B3DPC5 - MdlB4 - Bifidobacterium longum DJO10A - 4 TMS - Cell junction / Multi-pass membrane protein; Q8G7R7 - Probable permease protein of ABC transporter system - Bifidobacterium longum - 5 TMS - Membrane / Multi-pass membrane protein
PMIDs: 18505588, 12381787
Pfam: PF00664, PF00005

3.A.1.106.4  The duplicated ABC transporter, CgR_1214 (1247 aas; MC(poorly conserved) MC(well conserved))BacteriaCgR_1214 of Corynebacterium glutamicum (MCMC) (A4QD95)
Protein: A4QD95 - CgR_1214 - Corynebacterium glutamicum (strain R) - 12 TMS - Membrane / Multi-pass membrane protein
PMIDs: 17379713
Pfam: PF00664, PF00005

3.A.1.106.5  The heterodimeric multidrug efflux pump, SmdAB (exports norfloxacin, tetracycline, 4',6-diamidino-2-phenylindole (DAPI), and Hoechst 33342) (Matsuo et al., 2008).BacteriaSmdAB of Serratia marcescens: SmdA (M-C) (A7VN01) SmdB (M-C) (A7VN02)
Substrates: 2'-(4-ethoxyphenyl)-5-(4-methylpiperazin-1-yl)-2,5'-bibenzimidazole, norfloxacin, nifedipine, tetracycline
Proteins: A7VN01 - SmdA - Serratia marcescens - 6 TMS - Cell inner membrane / Multi-pass membrane protein; A7VN02 - SmdB - Serratia marcescens - 5 TMS - Cell inner membrane / Multi-pass membrane protein
PMIDs: 18024518
Pfam: PF00664, PF00005

3.A.1.106.6  Multidrug efflux pump, Rv0194 (exports & causes resistance to ampicillin, streptomycin and chloramphenicol by 32- to 64-fold and to vancomycin and tetracycline by 4- to 8-fold (Danilchanka et al., 2008)).BacteriaRv0194 of Mycobacterium tuberculosis (MCMC) (O53645)
Substrates: vancomycin, chloramphenicol, ampicillin, tetracycline, streptomycin
Protein: Rv0194 (O53645) - Multidrug efflux ATP-binding/permease protein Rv0194 - Mycobacterium tuberculosis (strain ATCC 25618 / H37Rv) - 11 TMS - Virion
PMIDs: 9634230
Pfam: PF00664, PF00005

3.A.1.106.7  The Salmochelin/Enterobactin secretory exporter, IroC (Crouch et al., 2008).BacteriaIroC of Salmonella enterica (MCMC) (Q8RMB7)
Substrates: enterobactin
Protein: Q8RMB7 - IroC - Salmonella choleraesuis GN=iroC PE=3 SV=1 - 12 TMS - Membrane / Multi-pass membrane protein
PMIDs: 12652904, 15781495
Pfam: PF00664, PF00005

3.A.1.106.8  The heterodimeric YheHI MDR transporter (Torres et al., 2009) (activates KinA during sporulation initiation)
Example: YheI (M-C) (O07550) [Bacteria, YheHI of Bacillus subtilis, YheH (M-C) (O07549)]
Proteins: bmrD (O07549) - Multidrug resistance ABC transporter ATP-binding/permease protein BmrD - Bacillus subtilis (strain 168) - 6 TMS - Cell membrane / Multi-pass membrane protein; bmrC (O07550) - Multidrug resistance ABC transporter ATP-binding/permease protein BmrC - Bacillus subtilis (strain 168) - 6 TMS - Cell membrane / Multi-pass membrane protein
PMIDs: 9579061, 9384377, 16487324, 19167342
Pfam: PF00664, PF00005

3.A.1.106.9  SoxR regulon single protein ABC exporter, Sco7008, containing an N-terminal membrane domain and a C-terminal ATPase domain (Shin et al. 2011). SoxR responds to extracellular redox-active compounds. Thus, it is induced in stationary phase during the production of the benzochromanequinone blue-pigmented antibiotic, actinorhodin (Naseer et al. 2014). Possibly an actinorhodin exporter.
Example: Sco7008 (M-C) of Streptomyces coelicolor. [Bacteria, Actinobacteria]
Substrates: actinorhodin
Protein: Q9KZE5 - Putative ABC-transport protein - Streptomyces coelicolor (strain ATCC BAA-471 / A3(2) / M145) - 6 TMS

3.A.1.106.10  Involved in the export of a molecule required for the autochemotactic process. AbcA integrated permease/ATPase (M-C) protein, MXAN_1286 (Ward et al. 1998).
Example: MXAN_1286 (M-C) of Myxococcus xanthus. [Bacteria, Proteobacteria]
Substrates: chemokine ligand 24
Protein: Q1DCT0 - ABC transporter, permease/ATP-binding protein - Myxococcus xanthus (strain DK 1622) - 6 TMS

3.A.1.106.11  HlyA/MsbA family transporter of 595 aas. The gene for this protein is adjacent to and probably in the same operon as that encoding 3.A.1.106.12. They both have 6 TMSs, so they may together comprise a single heterodimeric system.
Example: ABC exporter of Gloeobacter violaceus [Bacteria, Cyanobacteria]
Substrates: protein
Protein: Q7NL25 - HlyB/MsbA family ABC transporter - Gloeobacter violaceus (strain PCC 7421) - 6 TMS

3.A.1.106.12  HlyA/MsbA family transporter of 577 aas. The gene encoding this protein is adjacent to and in the same operon with that encoding 3.A.1.106.11. They both have 6 TMSs, so they may together comprise a single heterodimeric system.
Example: ABC exporter of Gloeobacter violaceus [Bacteria, Cyanobacteria]
Substrates: protein
Protein: Q7NL26 - HlyB/MsbA family ABC transporter - Gloeobacter violaceus (strain PCC 7421) - 6 TMS

3.A.1.106.13  Multidrug resistance-like ABC exporter, MdlAB; exports peptides of 6 - 21 aas (Moussatova et al. 2008).
Example: MdlAB of E. coli MdlA (M-C; 590 aas) MdlB (M-C; 593 aas) [Bacteria, Proteobacteria]
Substrates: peptide, peptide
Proteins: mdlA (P77265) - Multidrug resistance-like ATP-binding protein MdlA - Escherichia coli (strain K12) - 7 TMS; mdlB (P0AAG5) - Multidrug resistance-like ATP-binding protein MdlB - Escherichia coli (strain K12) - 5 TMS - Cell inner membrane / Multi-pass membrane protein

3.A.1.106.14  Lipid A exporter homologue of 593 aas and 6 TMSs (N-terminal with a C-terminal ATPase domain. Essential for acid, salt and thermal tolerance (Matsuhashi et al. 2015).
Example: Exporter of Synechocystis sp. PCC6803 [Bacteria, Cyanobacteria]
Substrates: lipid As
Protein: P73239 - ABC transporter - Synechocystis sp. (strain PCC 6803 / Kazusa) - 5 TMS

3.A.1.106.15  Lipid flippase, PglK or WlaB, of 564 aas and 6 N-terminal TMSs with a C-terminal ATPase domain. Mediates the ATP-dependent translocation of an undecaprenylpyrophosphate-linked heptasaccharide intermediate (LLO) across the cell membrane, an essential step during the N-linked protein glycosylation pathway. Transport across the membrane is effected via ATP-driven conformation changes. Most likely, only the polar and charged part of the glycolipid enter the substrate-binding cavity, and the lipid tail remains exposed to the membrane lipids during the transmembrane flipping process (Alaimo et al. 2006; Kelly et al. 2006; Perez et al. 2015). PglK may employ a "substrate-hunting" mechanism to locally increase the LLO concentration and facilitate its jump into the translocation pathway, for which sugars from the LLO head group are essential; the release of LLO to the outside occurs before ATP hydrolysis and is followed by the closing of the periplasmic cavity of PglK (Perez et al. 2019).
Example: PglK (M-C) of Campylobacter jejuni [Bacteria, Proteobacteria]
Substrates: lipid
Protein: pglK (Q0P9C4) - Protein glycosylation K - Campylobacter jejuni subsp. jejuni serotype O:2 (strain ATCC 700819 / NCTC 11168) - 5 TMS - Cell inner membrane / Multi-pass membrane protein
Structures: 5c73, 5NBD

3.A.1.106.16  Bacteria
Example: UP of Klebsiella pneumoniae [Proteobacteria]
Protein: W1HZL5 - Probable integral membrane protein NMA1777 - Klebsiella pneumoniae IS39 - 6 TMS

3.A.1.106.17  ABC1 transporter
Example: transporter of Acidobacterium capsulatum [Bacteria, Acidobacteria]
Protein: C1F8I9 - Efflux ABC transporter, permease/ATP-binding protein - Acidobacterium capsulatum (strain ATCC 51196 / DSM 11244 / JCM 7670 / NBRC 15755 / NCIMB 13165 / 161) - 7 TMS

3.A.1.106.18  Peptide and multidrug resistance porter of the ABC superfamily, TmrAB. TmrA (Q72J05; 600 aas with 6 N-terminal TMSs) and TmrB (Q72J04; 578 aas with 6 N-terminal TMSs) comprise this heterodimeric transporter, both proteins of the M-C structure. The system has been found to export the dye, hoechst 33342, and to be inhibited by verapamil (Zutz et al. 2011). The subnanometre-resolution structure of detergent-solubilized TmrAB in a nucleotide-free, inward-facing conformation by single-particle electron cryomicroscopy has been solved (Kim et al. 2015). A cavity in the transmembrane domain is accessible laterally from the cytoplasmic side of the membrane as well as from the cytoplasm, indicating that the transporter lies in an inward-facing open conformation. The two nucleotide-binding domains remain in contact via their carboxy-terminal helices. Comparison between this structure and those of other ABC transporters suggests a possible trajectory of conformational changes that involves a sliding and rotating motion between the two nucleotide-binding domains during the transition from the inward-facing to outward-facing conformations (Kim et al. 2015). A subset of annular lipids is normally invariant in composition, with negatively charged lipids binding tightly to TmrAB, suggesting that this exporter may be involved in glycolipid translocation (Bechara et al. 2015). Coupled ATPase-adenylate kinase activity in ABC transporters including TmrAB has been demonstrated (Kaur et al. 2016). A 2.7-Å X-ray structure of TmrAB has been determined. It not only shares structural homology with the antigen translocation complex TAP, but is also able to restore antigen processing in human TAP-deficient cells. TmrAB exhibits a broad peptide specificity and can concentrate substrates several thousandfold, using only one single active ATP-binding site. It adopts an asymmetric inward-facing state, and the C-terminal helices, arranged in a zipper-like fashion, play a role in guiding the conformational changes associated with substrate transport (Nöll et al. 2017). Conformational coupling and trans-inhibition have been characterized (Barth et al. 2018), and a conserved motif in intracellular loop 1 stabilizes the outward-facing conformation of TmrAB (Millan et al. 2021). A strong entropy-enthalpy compensation mechanism enables the closure of the nucleotide-binding domains (NBDs) over a wide temperature range. This is mechanically coupled with an outward opening of the transmembrane domains (TMDs) accompanied by an entropy gain (Barth et al. 2020).
Example: TmrAB of Thermus thermophilus [Bacteria, Deinococcus-Thermus]
Substrates: 2'-(4-ethoxyphenyl)-5-(4-methylpiperazin-1-yl)-2,5'-bibenzimidazole
Proteins: Q72J05 - Multidrug resistance ABC transporter ATP-binding and permease protein - Thermus thermophilus (strain HB27 / ATCC BAA-163 / DSM 7039) - 6 TMS; Q72J04 - Multidrug resistance ABC transporter ATP-binding and permease protein - Thermus thermophilus (strain HB27 / ATCC BAA-163 / DSM 7039) - 6 TMS
Structures: 5MKK, 6RAF, 6RAG, 6RAH, 6RAI, 6RAJ, 6RAK, 6RAL, 6RAM, 6RAN

3.A.1.106.19  ABC exporter. It has been suggested that it might be a glycolate exporter (Braakman et al. 2017). However it's closest hit in TCDB (31% identity in the transmembrane domain) has TC# 3.A.1.106.18, which is probably a peptide/multidrug (and possibly glycolipid) exporter with broad substrate specificity.
Example: ABC exporter of Prochlorococcus marinus [Bacteria, Cyanobacteria]
Protein: Q46GL9 - ATPase - Prochlorococcus marinus (strain NATL2A) - 6 TMS

3.A.1.106.20  MsbA of 582 aas and 6 TMSs in an M-C arrangement. The X-ray structure at 2.8 Å resolution in an inward-facing conformation after cocrystallization with lipid A and using a stabilizing facial amphiphile has been reported (Padayatti et al. 2019). The structure displays a large amplitude opening in the transmembrane portal, which is likely to be required for lipid A to pass from its site of synthesis into the protein-enclosed transport pathway. Putative lipid A density is observed further inside the transmembrane cavity, consistent with a trap and flip model. Additional electron density attributed to lipid A is observed near an outer surface cleft at the periplasmic ends of the transmembrane helices (Padayatti et al. 2019). This protein is 96% identical to the E. coli ortholog, TC# 3.A.1.106.1.
Example: 3.A.1.107: The Putative Heme Exporter (HemeE) Family [Bacteria, Proteobacteria, MsbA of Salmonella enterica]
Substrates: phospholipid, lipid As, lipopolysaccharide, drug
Protein: msbA (P63359) - ATP-dependent lipid A-core flippase - Salmonella typhimurium (strain LT2 / SGSC1412 / ATCC 700720) - 5 TMS - Cell inner membrane / Multi-pass membrane protein
Structures: 3B5Y, 3B5Z, 3B60, 6BL6, 6O30

3.A.1.106.21  Quiinol:oxygen oxidoreductzase; thiol reductant ABC exporter subunit CydC, of 583 aas and 6 N-terminal TMSs in a 2 + 2 + 2 TMS arrangement plus a hydrophilic C-terninal half (Murali et al. 2021).
Example: Archaea Euryarchaeota CydC of Methanothrix soehngenii 3.A.1.107: The Putative Heme Exporter (HemeE) Family
Substrates: dioxygen, hydroquinone
Protein: WP_324322846.1 - thiol reductant ABC exporter subunit CydC, partial - Methanothrix soehngenii - 6 TMS

3.A.1.106.22  
Substrates: glutathione, cysteine
Proteins: cydC (P23886) - Glutathione/L-cysteine transport system ATP-binding/permease protein CydC - Escherichia coli (strain K12) - 6 TMS - Cell inner membrane / Multi-pass membrane protein; cydD (P29018) - Glutathione/L-cysteine transport system ATP-binding/permease protein CydD - Escherichia coli (strain K12) - 6 TMS - Cell inner membrane / Multi-pass membrane protein
Pfam: PF00664, PF00005

Subfamily 3.A.1.107: The Putative Heme Exporter (HemeE) Family

3.A.1.107.1  Putative heme exporter, CcmABC=CycVWZ (Note: CcmC may function independently of CcmAB) (Feissner et al., 2006; Christensen et al., 2007)Gram-negative bacteriaCycVWZ of Bradyrhizobium japonicum CycV (C) CycW (M) CycZ (M)
Substrates: heme, ferroheme b
Proteins: ccmA (P30963) - Cytochrome c biogenesis ATP-binding export protein CcmA - Bradyrhizobium diazoefficiens (strain JCM 10833 / BCRC 13528 / IAM 13628 / NBRC 14792 / USDA 110) - Cell inner membrane / Peripheral membrane protein; cycW (P30964) - Heme exporter protein B - Bradyrhizobium diazoefficiens (strain JCM 10833 / BCRC 13528 / IAM 13628 / NBRC 14792 / USDA 110) - 6 TMS - Cell inner membrane / Multi-pass membrane protein
PMIDs: 1850420, 12597275
Pfam: PF00005, PF03379

3.A.1.107.2  The mitochondrial ABC transporter involved in cytochrome c maturation, CcmA/CcmB. (Note: CcmA is nuclearly encoded while CcmB is mitochondrially encoded) (Rayapuram et al., 2007) Plant MitochondriaCcmA/CcmB of Arabidopsis thaliana CcmA(C) (Q9C8T1) CcmB(M) (P93280)
Substrates: apocytochrome c
Proteins: CCMB (P93280) - Putative cytochrome c biogenesis ccmB-like mitochondrial protein - Arabidopsis thaliana (Mouse-ear cress) - 5 TMS - Mitochondrion membrane / Multi-pass membrane protein; ABCI1 (Q9C8T1) - ABC transporter I family member 1 - Arabidopsis thaliana (Mouse-ear cress) - Membrane / Peripheral membrane protein
PMIDs: 11130712, 11346655, 18299247, 8988169, 10611383
Pfam: PF00005, PF03379

3.A.1.107.3  CcmABCD exporter; CcmD (69aas, 1TMS) is required for the release of CcmE (which binds heme in the periplasm) from CcmABC. CcmC (9.B.14.2.3) is required for the transfer of heme to CcmE in the periplasm (Richard-Fogal et al., 2008)ProteobacteriaCcmABCD of E. coli CcmA (C) (Q8XE58) CcmB (M; 7 TMSs) (P0ABM0) CcmC (M; 6 TMSs) (P0ABM1) CcmD (M; 1 TMS) (P0ABM7)
Substrates: ferroheme b
Proteins: ccmB (P0ABM0) - Heme exporter protein B - Escherichia coli O157:H7 - 6 TMS - Cell inner membrane / Multi-pass membrane protein; ccmD (P0ABM7) - Heme exporter protein D - Escherichia coli O157:H7 - 1 TMS - Cell inner membrane / Single-pass membrane protein; ccmA (Q8XE58) - Cytochrome c biogenesis ATP-binding export protein CcmA - Escherichia coli O157:H7 - Cell inner membrane / Peripheral membrane protein
PMIDs: 11206551, 11258796
Pfam: PF04995, PF00005, PF03379

3.A.1.107.4  Cytochrome c maturation system (heme exporter?), CcmA/B
Example: CcmAB of Pseudomonas virdiflava CcmA (C) (K6BJ24) CcmB (M) (K6BIH6) 3.A.1.108: The β-Glucan Exporter (GlucanE) Family [γ-Proteobacteria]
Substrates: apocytochrome c, heme
Proteins: K6BJ24 - Cytochrome c biogenesis protein CcmA - Pseudomonas viridiflava UASWS0038; K6BIH6 - Heme exporter protein B - Pseudomonas viridiflava UASWS0038 - 6 TMS - Cell inner membrane

3.A.1.107.5  CcmB of 353 aas with 9 TMSs. It may act with TC# 9.B.14.1.21, involved in heme insertioin into cytochrome c (Gupta et al. 2022).
Example: Archaea Euryarchaeota CcmB of Methanosarcina acetivorans 3.A.1.108: The β-Glucan Exporter (GlucanE) Family
Substrates: ferroheme b
Protein: WP_048065118.1 - heme exporter protein CcmB - Methanosarcina acetivorans - 6 TMS

Subfamily 3.A.1.108: The β-Glucan Exporter (GlucanE) Family

3.A.1.108.1  β-Glucan exporterGram-negative bacteriaNdvA (M-C) of Rhizobium meliloti
Substrates: beta-D-glucan
Protein: ndvA (P18767) - Beta-(1-->2)glucan export ATP-binding/permease protein NdvA - Rhizobium meliloti (strain 1021) (Ensifer meliloti) (Sinorhizobium meliloti) - 6 TMS - Cell inner membrane / Multi-pass membrane protein
PMIDs: 3042754, 11481430
Pfam: PF00664, PF00005

3.A.1.108.2  Glucan ABC transporter of 593 aas and 6 TMSs in a 2 + 2 + 2 TMS arrangement at the N-terminus followed by the ATPase domain (C-terminus), NdvA. It is involved in beta-(1-->2)glucan export. The transmembrane segments (TMSs) form a pore in the inner membrane and the ATP-binding domain (NBD) is responsible for energy generation.
Example: Bacteria Pseudomonadati, Pseudomonadota NdvA of Nitrobacter hamburgensis 3.A.1.109: The Protein-1 Exporter (Prot1E) Family
Substrates: glucan, beta-D-glucan
Protein: ndvA (Q1QH37) - Beta-(1-->2)glucan export ATP-binding/permease protein NdvA - Nitrobacter hamburgensis (strain DSM 10229 / NCIMB 13809 / X14) - 6 TMS - Cell inner membrane / Multi-pass membrane protein

Subfamily 3.A.1.109: The Protein-1 Exporter (Prot1E) Family

3.A.1.109.1  α-Hemolysin exporter
Example: HlyB (M-C) of E. coli [Gram-negative bacteria]
Substrates: protein
Protein: hlyB (P08716) - Alpha-hemolysin translocation ATP-binding protein HlyB - Escherichia coli - 8 TMS - Cell inner membrane / Multi-pass membrane protein
Structures: 1MT0, 1XEF, 2FF7, 2FFA, 2FFB, 2FGJ, 2FGK, 2PMK, 3B5J
PMIDs: 2112747, 1552901, 1994034, 12823972, 3017638
Pfam: PF00664, PF00005, PF03412

3.A.1.109.2  Cyclolysin exporter, CyaB (Glaser et al., 1988) (Possesses an N-terminal lysosomal sorting signal within the amino-terminal transmembrane domain; Kamakura et al., 2008).
Example: CyaB (M-C) of Bordetella pertussis [Gram-negative bacteria]
Protein: cyaB (P18770) - Cyclolysin secretion/processing ATP-binding protein CyaB - Bordetella pertussis (strain ATCC 9797 / DSM 5571 / CCUG 30873 / LMG 14455 / NCTC 10739 / 18323) - 6 TMS - Cell membrane / Multi-pass membrane protein
PMIDs: 2905265, 12910271
Pfam: PF00664, PF00005, PF03412

3.A.1.109.3  LapA adhesin protein exporter, LapB (Hinsa et al., 2003)BacteriaLapB of Pseudomonas putida LapB (MC) (AAN65800)
Substrates: 2'-(4-ethoxyphenyl)-5-(4-methylpiperazin-1-yl)-2,5'-bibenzimidazole
Protein: Q88RG3 - LapB - Pseudomonas putida (strain KT2440) - 6 TMS - Cell membrane / Single-pass membrane protein
PMIDs: 12534463
Pfam: PF00664, PF00005

3.A.1.109.4  The biofilm inducible ABC-type drug resistance pumps, PA1875-PA1877 (Zhang and Mah, 2008). ProteobacteriaPA1875-PA1877 of Pseudomonas aeruginosa PA1875 (OMF; 425 aas) (Q9I2M2) PA1876 (ABC; M-C; 723 aas) (Q9I2M1) PA1877 (MFP; 395 aas) (Q9I2M0)
Substrates: ciprofloxacin, gentamycin, tobramycin
Proteins: PA1877 (Q9I2M0) - PA1877 - Pseudomonas aeruginosa GN=PA1877 PE=4 SV=1 - 1 TMS - Membrane / Multi-pass membrane protein; PA1876 (Q9I2M1) - PA1876 - Pseudomonas aeruginosa GN=PA1876 PE=3 SV=1 - 6 TMS - Membrane / Multi-pass membrane protein; PA1875 (Q9I2M2) - PA1875 - Pseudomonas aeruginosa GN=PA1875 PE=4 SV=1 - 1 TMS - Membrane / Multi-pass membrane protein
PMIDs: 10984043
Pfam: PF02321, PF00664, PF00005, PF00529

3.A.1.109.5  Probable giant non-fimbrial adhesin, SiiE, exporter, SiiFDC. SiiF interacts with SiiAB (TC# 1.A.30.4.1) which probably forms a proton channel homologous to that of MotAB (TC# 1.A.30.1.1) and facilitates energization of SiiE export using the pmf (Wille et al. 2013).
Example: SiiFDC of Salmonella enterica SiiF (M-C; 688 aas; E1WEV2) SiiD (MFP; 425 aas; E1WEV0) SiiC (OMF; 439 aas; E1WEU9) [Bacteria, Proteobacteria]
Proteins: E1WEU9 - Hypothetical type-I secretion protein - Salmonella typhimurium (strain SL1344); E1WEV0 - Hypothetical type-I secretion protein - Salmonella typhimurium (strain SL1344) - 1 TMS; E1WEV2 - Hypothetical type-1 secretion protein - Salmonella typhimurium (strain SL1344) - 8 TMS

3.A.1.109.6  Probable 2646 aa extracellular adhesin (acc# C6BWI7) ABC exporter of 715 aas. Functions as a type I protein secretion system together with an MFP and an OMF which all are encoded within a single operon together with the adhesin and SiiAB homologues as for TC# 3.A.1.109.5.
Example: ABC/MFP/OMF type I protein secretion system of Desulfovibrio salexigens ABC protein (M-C; 715 aas; C6BWI0) MFP protein (430 aas; C6BWj0) OMF protein (513 aas; C6BWI6) [Bacteria, Proteobacteria]
Substrates: protein polypeptide chain
Proteins: C6BWI9 - ABC transporter related - Desulfovibrio salexigens (strain ATCC 14822 / DSM 2638 / NCIB 8403 / VKM B-1763) - 6 TMS; C6BWJ0 - Secretion protein HlyD family protein - Desulfovibrio salexigens (strain ATCC 14822 / DSM 2638 / NCIB 8403 / VKM B-1763) - 1 TMS; C6BWI6 - Outer membrane efflux protein - Desulfovibrio salexigens (strain ATCC 14822 / DSM 2638 / NCIB 8403 / VKM B-1763)

3.A.1.109.7  S2P-M50 peptidase with C-terminal ABC ATPase. In a lantibiotic synthesis gene cluster.
Example: Bacteria Actinobacteria M50 peptidase of Catenulispora acidiphila (C7QBX7)

3.A.1.109.8  Leukotoxin export protein of 707 aas, LtxB (has a fused M-C structure with 6 TMSs) (Guthmiller et al. 1995). Functions with the MFP, LtxD (TC# 8.A.1.3.4) and the TolC-like protein, TdeA (TC# 1.B.17.3.11).
Example: 3.A.1.110: The Protein-2 Exporter (Prot2E) Family [Bacteria, Proteobacteria, Leukotoxin exporter of Aggregatibacter (Actinobacillus; Haemophilus) actinomycetemcomitans]
Substrates: 9,10-DiHOME
Protein: ltxB (P23702) - Leukotoxin export ATP-binding protein LtxB - Aggregatibacter actinomycetemcomitans (Actinobacillus actinomycetemcomitans) (Haemophilus actinomycetemcomitans) - 8 TMS - Cell inner membrane / Multi-pass membrane protein

Subfamily 3.A.1.110: The Protein-2 Exporter (Prot2E) Family

3.A.1.110.1  Microcin E492 exporter, MceFGH (MceF has 5 or 6 TMSs; MceG has 6 TMSs; MceH has 1 N-terminal TMS) (Bieler et al., 2006; Lagos et al., 1999)ProteobacteriaMceFGH of Klebsiella pneumoniae MceF (M) (Q93GK6) MceG (C-M-C) (Q93GK5) MceH (MFP) (Q93GK4)
Substrates: microcin

3.A.1.110.2  Colicin V exporterEnteric bacteriaCvaB (M-C) of E. coli

3.A.1.110.3  The multiple protein exporter, PrsD/PrsE (exports EPS glycanases, PlyA and PlyB, as well as Rhizobium adhering proteins) (Russo et al., 2006). 12 substrates have been identified; PrsDE provide the major route of protein export in R. leguminosarum (Krehenbrink and Downie, 2008).Gram-negative bacteriaPrsD/PrsE of Rhizobium leguminosarum PrsD(M-C) (O05693) PrsE(MFP) (O05694)
Substrates: protein polypeptide chain
Proteins: O05693 - PrsD - Rhizobium leguminosarum - 6 TMS - Cell membrane / Multi-pass membrane protein; O05694 - PrsE - Rhizobium leguminosarum - 1 TMS - Cell inner membrane / Peripheral membrane protein
Pfam: PF00664, PF00005, PF00529

3.A.1.110.4  Alkaline protease exporterGram-negative bacteriaAprD (M-C) of Pseudomonas aeruginosa
Protein: aprD (Q03024) - Alkaline protease secretion ATP-binding protein AprD - Pseudomonas aeruginosa (strain ATCC 15692 / DSM 22644 / CIP 104116 / JCM 14847 / LMG 12228 / 1C / PRS 101 / PAO1) - 6 TMS - Cell membrane / Multi-pass membrane protein
PMIDs: 1427098, 10984043
Pfam: PF00664, PF00005

3.A.1.110.5  S-layer protein exporterGram-negative bacteriaRsaD (M-C) of Caulobacter crescentus
Protein: O85350 - RsaD aka CC1008 - Caulobacter crescentus - 6 TMS - Cell membrane / Multi-pass membrane protein
PMIDs: 6209263, 9620954, 11390676, 11259647
Pfam: PF00005

3.A.1.110.6  Exporter for lipase, LipA, protease, PrtA and S-layer protein SlaAGram-negative bacteriaLipB (M-C) of Serratia marcescens
Proteins: Q54456 - LipB - Serratia marcescens - 5 TMS - Cell membrane / Multi-pass membrane protein; Q54457 - Lipase C - Serratia marcescens - 1 TMS; O87950 - Lipase D - Serratia marcescens - 1 TMS
Structures: 5X7K, 5NEN
PMIDs: 7592412
Pfam: PF00664, PF00005

3.A.1.110.7  Exporter for heme-binding protein and metaloproteaseGram-negative bacteriaHasD (M-C) of Serratia marcescens
Proteins: Q53368 - HasD aka Protease SM transporter - Serratia marcescens - 3 TMS - Cell membrane / Multi-pass membrane protein; Q57387 - HasE protein - Serratia marcescens - 1 TMS; Q54452 - HAS ABC exporter outer membrane component - Serratia marcescens - 1 TMS
PMIDs: 8226679, 7937909
Pfam: PF00005

3.A.1.110.8  Surface layer protein exporterGram-negative bacteriaSapD (M-C) of Campylobacter fetus
Protein: Q9Z3C5 - SapD - Campylobacter fetus - 6 TMS - Cell membrane / Multi-pass membrane protein
PMIDs: 9851986, 1522068, 8346244, 7896695, 2387868, 2229082, 12694614
Pfam: PF00664, PF00005

3.A.1.110.9  Exporter of HasA lipase, and alkaline proteaseGram-negative bacteriaHasD (M-C) of Pseudomonas fluorescens
Protein: Q9RHT2 - HasD - Pseudomonas fluorescens - 6 TMS - Cell membrane / Multi-pass membrane protein
PMIDs: 10601212
Pfam: PF00664, PF00005

3.A.1.110.10  The AlgE-type Mannuronan C-5-Epimerase exporter, EexD (PrtD) (Gimmestad et al., 2006).Bacteria
Example: EexD of Azotobacter vinelandii (C1DS84)
Protein: C1DS84 - Type I secretion system ATPase - Azotobacter vinelandii (strain DJ / ATCC BAA-1303) - 6 TMS
PMIDs: 19429624
Pfam: PF00664, PF00005

3.A.1.110.11  Secretion system for metaloprotease, PrtA, PrtDEF (Akatsuka et al. 1997). (PrtF=1.B.17.1.2)
Example: PrtDEF of Erwinia chysanthemi PrtD (M-C) (P23596) PrtE (MFP) (P23597) 3.A.1.111: The Peptide-1 Exporter (Pep1E) Family [Gram-negative bacteria]
Proteins: prtD (P23596) - Proteases secretion ATP-binding protein PrtD - Dickeya chrysanthemi (Pectobacterium chrysanthemi) (Erwinia chrysanthemi) - 6 TMS - Cell inner membrane / Multi-pass membrane protein; prtE (P23597) - Proteases secretion protein PrtE - Dickeya chrysanthemi (Pectobacterium chrysanthemi) (Erwinia chrysanthemi) - 1 TMS - Cell inner membrane / Single-pass membrane protein